The Translocated Intimin Receptor (TIR) Family (TC 8.A.223)
===========================================================

Transporter Classification Database family. Class 8: Accessory Factors Involved in Transport; subclass 8.A: Auxiliary transport proteins. 4 transport systems.

8.A.223.1.1  Translocated intimin receptor, Tir, of a type III protein secretion system, of 550 aas and 2 TMSs at about residues 240 and 570. See family description for more details.
Example: Tir of E. coli O127:H6
Protein: tir (B7UM99) - Translocated intimin receptor Tir - Escherichia coli O127:H6 (strain E2348/69 / EPEC) - Secreted

8.A.223.1.2  Tir N-terminal domain-containing protein of 543 aas and 2 TMSs.
Example: Tir of Salmonella enterica
Protein: WP_024159798.1 - Tir N-terminal domain-containing protein - Salmonella enterica

8.A.223.1.3  Tir intimin-binding domain-containing protein of 529 aas and 2 TMSs at residues 300 and 420.
Example: Tir of Edwardsiella
Protein: WP_117026444.1 - MULTISPECIES: Tir intimin-binding domain-containing protein - Edwardsiella

8.A.223.1.4  Tir of 547 aas and 2 TMSs.
Example: Tir of Citrobacter rodentium
Protein: AAG25642.1 - translocated intimin receptor Tir - Citrobacter rodentium